EC 3.4.22.B79: nsP2 protease (BRENDA) (part 2 of 2)
Reaction: the enzymes processes the alphavirus nonstructural polyprotein (nsP1234). The enzyme from Venezuelan equine encephalitis virus shwos a preferens for Gly or Als in position P1', Ala or Cys in P1, and Gly in P2

Variants (continued):
- P726S (the mutant shows reduced growth capacity in cultured cells and mouse brain, and intermediate neurovirulence); Sindbis virus [Zhu 2009]
- P726V (the mutant exhibits similar growth characteristics to the wild type BR-XJ160 in cultured cells, including cytopathic effects, plaque morphology and growth kinetics); Sindbis virus [Zhu 2009]
- Q471L mutation causes an increase in infectous viral titer, variants become cytopathic for both BHK-21 and Vero cells; Venezuelan equine encephalitis virus [Kim 2013]
- R662A (mutation leads to 16fold decreases in kcat/Km); Venezuelan equine encephalitis virus [Hu 2016]
- R662K (mutation leads to 16fold decreases in kcat/Km); Venezuelan equine encephalitis virus [Hu 2016]
- S482A (mutation has almost no negative effect on the protease activity); Chikungunya virus [Rausalu 2016]
- S482A (significantly less activity than wild type for the 2-(N-methylamino)benzoyl-AGAGIIETk(Dnp)substrate); Chikungunya virus [Saisawang 2015]
- S535T (mutant is active and processed normally); Sindbis virus [Strauss 1992]
- S701A (mutation leads to a 17fold increase in Km); Venezuelan equine encephalitis virus [Compton 2017]
- T5A mutation causes an increase in infectous viral titer, variants become cytopathic for both BHK-21 and Vero cells; Venezuelan equine encephalitis virus [Kim 2013]
- T5I mutation causes an increase in infectous viral titer, variants become cytopathic for both BHK-21 and Vero cells; Venezuelan equine encephalitis virus [Kim 2013]
- V3A mutation causes an increase in infectous viral titer, variants become cytopathic for both BHK-21 and Vero cells; Venezuelan equine encephalitis virus [Kim 2013]
- W479A (mutation completely abolishes RNA replication trans-replication systems and abolishes the rescue of infectious virus from CHIKV RNA transcripts); Chikungunya virus [Rausalu 2016]
- W549A (inactive); Semliki forest virus [Golubtsov 2006]
- W549A (mutation involved in structural stability of the loop that contains the catalytic histidine residue); Chikungunya virus [Saisawang 2015]
- W549F (mutation involved in structural stability of the loop that contains the catalytic histidine residue); Chikungunya virus [Saisawang 2015]
- Y559A (mutation in C-terminal protease domain, abolishes catalytic activity, and is lethal); Sindbis virus [Strauss 1992]

Subunits:
- cytotoxic functions of of enzyme are determined by the integrity of the carboxy-terminal peptide rather than its protease activity and depend on the presence of protein in a free form; Sindbis virus [Garmashova 2006]
- x * 37000, SDS-PAGE; Chikungunya virus [Narwal 2018]

pH range:
- 6-7.5; Venezuelan equine encephalitis virus [Zhang 2009]
- 6.5-8; Semliki forest virus [Zhang 2009]

Temperature optimum:
- 25 °C; Venezuelan equine encephalitis virus [Zhang 2009]
- 30 °C; Semliki forest virus [Zhang 2009]

Temperature range:
- 4-30 °C; Semliki forest virus, Venezuelan equine encephalitis virus [Zhang 2009]

Thermal stability:
- 30 °C (activity decreases dramatically at temperatures above 30°C); Semliki forest virus, Venezuelan equine encephalitis virus [Zhang 2009]
- 42 °C (10 min, 50.4% residual activity for wild-type, 53% for mutant C478A, 50.4% for mutant S482A, 52.9% for mutant W549A, 54% for mutant W549F); Chikungunya virus [Saisawang 2015]

Storage:
- -70°C, 20 mM HEPES buffer, pH 7.4, 200 mM NaCl, 20% glycerol, 0.1% Tween 20, 1 mM DTT, 1 mM EDTA, 12 months; Semliki forest virus [Golubtsov 2006]

Crystal structure:
- at 2.45 A resolution. Belongs to space group P212121. N-terminal domain (Asp468 to Asn603) contains the catalytic dyad formed by Cys477 and His546, organized in a protein fold. C-terminal domain (Arg604 to Ser793) contributes to substrate recognition and regulates the structure of the substrate binding cleft; Venezuelan equine encephalitis virus [Russo 2006]
- combination of molecular dynamics simulations with structural studies. The catalytic mechanism of the nsP2 protease appears similar to the papain-like cysteine proteases, with the conserved catalytic dyad forming a thiolate-imidazolium ion pair in the nsP2-activated state. Substrate binding likely stabilizes this ion pair. Protease residues His510, Ser511, His546, and Lys706 are critical for cleavage site recognition. Structural determinants of substrate specificity that recognize features common to all three cleavage sites within the viral polyprotein are strongly conserved among alphaviruses. Contacts between S2/P2 and S3/P3 residues illustrate preserved binding motifs such as the ubiquitous P2 glycine interaction with Trp547 and hydrogen bonding between P2 and His510; Venezuelan equine encephalitis virus [Russo 2010]
- free enzyme and adduct with inhibitor E64d; Venezuelan equine encephalitis virus [Hu 2016]
- hanging drop vapor diffusion method, using 12%(w/v) PEG 8000, 10%(v/v) ethylene glycol, 100 mM HEPES pH 7.5; infectious bronchitis virus [Yang 2009]
- homology model of nsP2 protein based on the crystal structure of the nsP2 protein of Venezuelan equine encephalitis virus and proposal of the the pharmacophore features that must be present in an inhibitor of nsP2 protease; Chikungunya virus [Singh 2012]
- molecular dynamics simulation and virtual screening of inhibitors based on PDB entry 3TRK leads to identification of top hit compounds, together with the five potential binding pockets of the nsP2 protease. Pocket 4 in the N-terminal domain of the nsP2 protease has been identified as the active site by the presence of catalytic residues, Cys1013 and His1083; Chikungunya virus [Nguyen 2015]
- molecular dynamics simulations and comparison with papain. The active site scaffold is the same in both the proteases. The two structurally identical segments in both the proteases show considerable difference in terms of their mobility; Chikungunya virus [Ramakrishnan 2017]
- structure of mutant N475A; Venezuelan equine encephalitis virus [Compton 2017]
- structure of nonstructural protein P23 in a precleavage form. The proteins form an extensive interface and nsP3 creates a ring structure that encircles nsP2. The P2/3 cleavage site is located at the base of a narrow cleft and is not readily accessible. The nsP2 protease active site is over 40 A away from the P2/3 cleavage site, supporting a trans cleavage mechanism. nsP3 contains a previously uncharacterized protein fold with a zinc-coordination site. Known mutations in nsP2 that result in formation of noncytopathic viruses or a temperature sensitive phenotype cluster at the nsP2/nsP3 interface; Sindbis virus [Shin 2012]
- to 2.59 A resolution. Protein consists of an N-terminal protease subdomain and a C-terminal methyltransferase subdomain. The substrate binding cleft is present at the interface of two subdomains. Access to the active site and substrate binding cleft is blocked by a flexible interdomain loop. This loop contains His548, the catalytic residue, and Trp549 and Asn547, the residues predicted to bind substrate; Chikungunya virus [Narwal 2018]

Cloning:
- DNA coding for nsP2pro (residues Met457-Cys794) amplified and cloned into vector pETBlue1 T7. Expression in Tuner DE3 (pLacI) Escherichia coli cells; Venezuelan equine encephalitis virus [Russo 2006]
- expressed in BHK-21 cells; Sindbis virus [Gorchakov 2008]
- expressed initially as HisMBP fusion proteins in Escherichia coli BL21(DE3) CodonPlus-RIL cells; Sindbis virus, Semliki forest virus, Venezuelan equine encephalitis virus [Zhang 2009]
- expression in Escherichia coli; Venezuelan equine encephalitis virus, Chikungunya virus [Hu 2016, Narwal 2018]
- expression in Escherichia coli. Proteins are expressed as inclusion bodies under culturing at 37°C, and only partially expressed in a soluble form at 22°C; Chikungunya virus [Saisawang 2015]
- GFP-encoding DNA fragment cloned into the nsP2 gene by using a transposon-based approach. The entire library of the recombinant nsP2/GFP genes transferred into wild-type Sindbis virus Toto1101 genome. SIN/nsP2GFP/8 and SIN/nsP2GFP/472 expressed in BHK-21 cells; Sindbis virus [Atasheva 2007]
- GFP-encoding DNA fragment randomly cloned into the nsP2 gene. Entire library of the recombinant nsP2/GFP genes transferred into wild-type SINV Toto1101 genome. BHK-21 cells infected with SIN/nsP2GFP/8 and with both packaged replicons and SIN/nsP2GFP/472 virus; Sindbis virus [Mayuri 2008]
- Pro39 mutants expressed in Escherichia coli BL21; Semliki forest virus [Golubtsov 2006]
- the gene that encodes a double-mutant IBV nsp2 N-terminal domain (residues 9-393 of the polyprotein, with mutations Q132L and L270F) is expressed in Escherichia coli BL21(DE3) cells; infectious bronchitis virus [Yang 2009]

Purification:
- by gel filtration, more than 99% pure; Venezuelan equine encephalitis virus [Russo 2006]
- fusion proteins purified by immobilized metal affinity chromatography, to homogeneity; Sindbis virus, Semliki forest virus, Venezuelan equine encephalitis virus [Zhang 2009]
- GST-glutathione affinity column chromatography; infectious bronchitis virus [Yang 2009]
- Pro39 mutants purified by metal affinity chromatography; Semliki forest virus [Golubtsov 2006]

Application:
- nsP2/GFP is capable of efficient functioning in Sindbis virus replication complexes that can synthesize RNA and, ultimately, produce virus at a level comparable to that of wild-type Sindbis virus. GFP inserted into nsP2 is accessible to specific antibodies and capable of functioning as an efficient tag for the isolation of protein complexes formed during Sindbis virus replication; Sindbis virus [Atasheva 2007]
- drug development (alphavirus nsp2pro proteases are not very useful tools for the removal of affinity tags from recombinant proteins although they do remain promising therapeutic targets for the treatment of a variety of diseases); Sindbis virus, Semliki forest virus, Venezuelan equine encephalitis virus [Zhang 2009]
- medicine (SINV nsP2 is an important factor in viral RNA replication and modification of cell biology); Sindbis virus [Mayuri 2008]
- medicine (plays an essential role in virus propagation); Semliki forest virus [Golubtsov 2006]
- medicine (the nsp2pro N-terminal domain is a novel cysteine protease fold. the C-terminal domain displays structural similarity to S-adenosyl-L-methionine-dependent RNA methyltransferases. This structure will significantly aid drug discovery and development efforts to combat Venezuelan equine encephalitis alphavirus and related viruses); Venezuelan equine encephalitis virus [Russo 2006]
- medicine (ubiquitin-like protein ISG15 overexpression inhibits porcine reproductive and respiratory syndrome virus replication in cell culture and the antiviral activity of interferon is reduced by inhibition of ISG15 conjugation. Nonstructural protein nsp2 is a key factor in counteracting the antiviral function of ISG15); porcine reproductive and respiratory syndrome virus [Sun 2012]

Names used:
- non-structural polyprotein 2; Sindbis virus [Strauss 1992]
- nonstructural polyprotein; Sindbis virus [Gorchakov 2008]
- nonstructural protein; Sindbis virus [Mayuri 2008]
- nonstructural protein 2; Sindbis virus, Semliki forest virus, Venezuelan equine encephalitis virus, infectious bronchitis virus [Zhang 2009, Yang 2009, Zhu 2009]
- ns polyprotein; Sindbis virus [Gorchakov 2008]
- nsP2; Sindbis virus [Strauss 1992, Atasheva 2007, Mayuri 2008]
- nsP2 protease; Semliki forest virus, Venezuelan equine encephalitis virus, Sindbis virus, Chikungunya virus [Golubtsov 2006, Russo 2006, Zhang 2009, Zhu 2009, Singh 2012]
- nsp2 protein; infectious bronchitis virus [Yang 2009]
- nsp2pro; Sindbis virus, Semliki forest virus, Venezuelan equine encephalitis virus [Zhang 2009]
- p39 nsp2 protease; Sindbis virus, Semliki forest virus [Zhang 2009]

References:
[Strauss 1992] Strauss, E.G.; De Groot, R.J.; Levinson, R.; Strauss, J.H. Identification of the active site residues in the nsP2 proteinase of Sindbis virus (1992), Virology, 191, 932-940.
[Garmashova 2006] Garmashova, N.; Gorchakov, R.; Frolova, E.; Frolov, I. Sindbis virus nonstructural protein nsP2 is cytotoxic and inhibits cellular transcription (2006), J. Virol., 80, 5686-5696.
[Golubtsov 2006] Golubtsov, A.; Kaeaeriaeinen, L.; Caldentey, J. Characterization of the cysteine protease domain of Semliki Forest virus replicase protein nsP2 by in vitro mutagenesis (2006), FEBS Lett., 580, 1502-1508.
[Atasheva 2007] Atasheva, S.; Gorchakov, R.; English, R.; Frolov, I.; Frolova, E. Development of Sindbis viruses encoding nsP2/GFP chimeric proteins and their application for studying nsP2 functioning (2007), J. Virol., 81, 5046-5057.
[Russo 2006] Russo, A.T.; White, M.A.; Watowich, S.J. The crystal structure of the Venezuelan equine encephalitis alphavirus nsP2 protease (2006), Structure, 14, 1449-1458.
[Gorchakov 2008] Gorchakov, R.; Frolova, E.; Sawicki, S.; Atasheva, S.; Sawicki, D.; Frolov, I. A new role for ns polyprotein cleavage in Sindbis virus replication (2008), J. Virol., 82, 6218-6231.
[Mayuri 2008] Mayuri, L.; Geders, T.W.; Smith, J.L.; Kuhn, R.J. Role for conserved residues of sindbis virus nonstructural protein 2 methyltransferase-like domain in regulation of minus-strand synthesis and development of cytopathic infection (2008), J. Virol., 82, 7284-7297.
[Zhang 2009] Zhang, D.; Toezser, J.; Waugh, D.S. Molecular cloning, overproduction, purification and biochemical characterization of the p39 nsp2 protease domains encoded by three alphaviruses (2009), Protein Expr. Purif., 64, 89-97.
[Yang 2009] Yang, A.; Wei, L.; Zhao, W.; Xu, Y.; Rao, Z. Expression, crystallization and preliminary X-ray diffraction analysis of the N-terminal domain of nsp2 from avian infectious bronchitis virus (2009), Acta Crystallogr. Sect. F, 65, 788-790.
[Zhu 2009] Zhu, W.Y.; Fu, S.H.; Wang, J.L.; He, Y.; Tang, Q.; Liang, G.D. Effects of the nsP2-726 Pro mutation on infectivity and pathogenesis of Sindbis virus derived from a full-length infectious cDNA clone (2009), Virus Res., 142, 204-207.
[Russo 2010] Russo, A.T.; Malmstrom, R.D.; White, M.A.; Watowich, S.J. Structural basis for substrate specificity of alphavirus nsP2 proteases (2010), J. Mol. Graph. Model., 29, 46-53.
[Nguyen 2015] Nguyen, P.; Yu, H.; Keller, P. Identification of chikungunya virus nsP2 protease inhibitors using structure-base approaches (2015), J. Mol. Graph. Model., 57, 1-8.
[Singh 2012] Singh, K.; Kirubakaran, P.; Nagarajan, S.; Sakkiah, S.; Muthusamy, K.; Velmurgan, D.; Jeyakanthan, J. Homology modeling, molecular dynamics, e-pharmacophore mapping and docking study of Chikungunya virus nsP2 protease (2012), J. Mol. Model., 18, 39-51.
[Sun 2012] Sun, Z.; Li, Y.; Ransburgh, R.; Snijder, E.J.; Fang, Y. Nonstructural protein 2 of porcine reproductive and respiratory syndrome virus inhibits the antiviral function of interferon-stimulated gene 15 (2012), J. Virol., 86, 3839-3850.
[Kim 2013] Kim, D.Y.; Atasheva, S.; Frolova, E.I.; Frolov, I. Venezuelan equine encephalitis virus nsP2 protein regulates packaging of the viral genome into infectious virions (2013), J. Virol., 87, 4202-4213.
[Shin 2012] Shin, G.; Yost, S.A.; Miller, M.T.; Elrod, E.J.; Grakoui, A.; Marcotrigiano, J. Structural and functional insights into alphavirus polyprotein processing and pathogenesis (2012), Proc. Natl. Acad. Sci. USA, 109, 16534-16539.
[Hu 2016] Hu, X.; Compton, J.R.; Leary, D.H.; Olson, M.A.; Lee, M.S.; Cheung, J.; Ye, W.; Ferrer, M.; Southall, N.; Jadhav, A.; Morazzani, E.M.; Glass, P.J.; Marugan, J.; Legler, P.M. Kinetic, mutational, and structural studies of the Venezuelan equine encephalitis virus nonstructural protein 2 cysteine protease (2016), Biochemistry, 55, 3007-3019 .
[Compton 2017] Compton, J.R.; Mickey, M.J.; Hu, X.; Marugan, J.J.; Legler, P.M. Mutation of Asn-475 in the Venezuelan equine encephalitis virus nsP2 cysteine protease leads to a self-inhibited state (2017), Biochemistry, 56, 6221-6230 .
[Ramakrishnan 2017] Ramakrishnan, C.; Kutumbarao, N.H.V.; Suhitha, S.; Velmurugan, D. Structure-function relationship of Chikungunya nsP2 protease A comparative study with papain (2017), Chem. Biol. Drug Des., 89, 772-782 .
[Narwal 2018] Narwal, M.; Singh, H.; Pratap, S.; Malik, A.; Kuhn, R.J.; Kumar, P.; Tomar, S. Crystal structure of chikungunya virus nsP2 cysteine protease reveals a putative flexible loop blocking its active site (2018), Int. J. Biol. Macromol., 116, 451-462 .
[Saisawang 2015] Saisawang, C.; Saitornuang, S.; Sillapee, P.; Ubol, S.; Smith, D.; Ketterman, A. Chikungunya nsP2 protease is not a papain-like cysteine protease and the catalytic dyad cysteine is interchangeable with a proximal serine (2015), Sci. Rep., 5, 17125 .
[Rausalu 2016] Rausalu, K.; Utt, A.; Quirin, T.; Varghese, F.S.; Zusinaite, E.; Das, P.K.; Ahola, T.; Merits, A. Chikungunya virus infectivity, RNA replication and non-structural polyprotein processing depend on the nsP2 proteases active site cysteine residue (2016), Sci. Rep., 6, 37124 .